CTP biosynthesis via de novo pathway in Encephalitozoon cuniculi (strain GB-M1) (Microsporidian parasite)

Class: Pyrimidine metabolism

Sub-pathway: CTP from UDP
Step 2 of 2: CTP synthase, gene ECU11_0480, UniProt Q8SQI7, EC 6.3.4.2
  UTP + L-glutamine + ATP + H2O = CTP + L-glutamate + ADP + phosphate + 2 H(+) [RHEA:26426]
  Function: Catalyzes the ATP-dependent amination of UTP to CTP with either L-glutamine or ammonia as the source of nitrogen.
